ALOXE3: pathway-derived functional interactions
Reactome functional interaction network. Organism: Homo sapiens.

- ALOXE3 is acted on by [expression control] EP300.